Organism: Homo sapiens

Ligands in cell-cell communication lists:
GABA (made or released through SLC32A1+GAD1): listed by CellPhoneDB v5; Signaling by GABA; ligand-receptor
GABA (made or released through SLC32A1+GAD2): listed by CellPhoneDB v5; Signaling by GABA; ligand-receptor
GABA (made or released through SLC6A1+GAD1): listed by CellPhoneDB v5; Signaling by GABA; ligand-receptor
GABA (made or released through SLC6A1+GAD2): listed by CellPhoneDB v5; Signaling by GABA; ligand-receptor
GABA (made or released through SLC6A11+GAD1): listed by CellPhoneDB v5; Signaling by GABA; ligand-receptor
GABA (made or released through SLC6A11+GAD2): listed by CellPhoneDB v5; Signaling by GABA; ligand-receptor
GABA (made or released through SLC6A12+GAD1): listed by CellPhoneDB v5; Signaling by GABA; ligand-receptor
GABA (made or released through SLC6A12+GAD2): listed by CellPhoneDB v5; Signaling by GABA; ligand-receptor
GABA (made or released through SLC6A13+GAD1): listed by CellPhoneDB v5; Signaling by GABA; ligand-receptor
GABA (made or released through SLC6A13+GAD2): listed by CellPhoneDB v5; Signaling by GABA; ligand-receptor
GABA (made or released through SLC6A6+GAD1): listed by CellPhoneDB v5; Signaling by GABA; ligand-receptor
GABA (made or released through SLC6A6+GAD2): listed by CellPhoneDB v5; Signaling by GABA; ligand-receptor
GABA (made or released through SLC6A8+GAD1): listed by CellPhoneDB v5; Signaling by GABA; ligand-receptor
GABA (made or released through SLC6A8+GAD2): listed by CellPhoneDB v5; Signaling by GABA; ligand-receptor
GAD1+SLC32A1: listed by OmniPath ligrecextra; PMID 23038269, 34417930
GAD1+SLC6A1: listed by OmniPath ligrecextra; PMID 23038269, 34417930
GAD1+SLC6A11: listed by OmniPath ligrecextra; PMID 23038269, 34417930
GAD1+SLC6A12: listed by OmniPath ligrecextra; PMID 23038269, 34417930
GAD1+SLC6A13: listed by OmniPath ligrecextra; PMID 23038269, 34417930
GAD1+SLC6A6: listed by OmniPath ligrecextra; PMID 23038269, 34417930
GAD1+SLC6A8: listed by OmniPath ligrecextra; PMID 23038269, 34417930
GAD2+SLC32A1: listed by OmniPath ligrecextra; PMID 23038269, 34417930
GAD2+SLC6A1: listed by OmniPath ligrecextra; PMID 23038269, 34417930
GAD2+SLC6A11: listed by OmniPath ligrecextra; PMID 23038269, 34417930
GAD2+SLC6A12: listed by OmniPath ligrecextra; PMID 23038269, 34417930
GAD2+SLC6A13: listed by OmniPath ligrecextra; PMID 23038269, 34417930
GAD2+SLC6A6: listed by OmniPath ligrecextra; PMID 23038269, 34417930
GAD2+SLC6A8: listed by OmniPath ligrecextra; PMID 23038269, 34417930
SLC32A1+GAD1: listed by CellChatDB v2; GABA-A signalling; non-protein signaling; PMID 34417930, 23038269
SLC32A1+GAD2: listed by CellChatDB v2; GABA-A signalling; non-protein signaling; PMID 34417930, 23038269
SLC6A1+GAD1: listed by CellChatDB v2; GABA-A signalling; non-protein signaling; PMID 34417930, 23038269
SLC6A1+GAD2: listed by CellChatDB v2; GABA-A signalling; non-protein signaling; PMID 34417930, 23038269
SLC6A11+GAD1: listed by CellChatDB v2; GABA-A signalling; non-protein signaling; PMID 34417930, 23038269
SLC6A11+GAD2: listed by CellChatDB v2; GABA-A signalling; non-protein signaling; PMID 34417930, 23038269
SLC6A12+GAD1: listed by CellChatDB v2; GABA-A signalling; non-protein signaling; PMID 34417930, 23038269
SLC6A12+GAD2: listed by CellChatDB v2; GABA-A signalling; non-protein signaling; PMID 34417930, 23038269
SLC6A13+GAD1: listed by CellChatDB v2; GABA-A signalling; non-protein signaling; PMID 34417930, 23038269
SLC6A13+GAD2: listed by CellChatDB v2; GABA-A signalling; non-protein signaling; PMID 34417930, 23038269
SLC6A6+GAD1: listed by CellChatDB v2; GABA-A signalling; non-protein signaling; PMID 34417930, 23038269
SLC6A6+GAD2: listed by CellChatDB v2; GABA-A signalling; non-protein signaling; PMID 34417930, 23038269
SLC6A8+GAD1: listed by CellChatDB v2; GABA-A signalling; non-protein signaling; PMID 34417930, 23038269
SLC6A8+GAD2: listed by CellChatDB v2; GABA-A signalling; non-protein signaling; PMID 34417930, 23038269

Receptor: GABRA5+GABRB3+GABRG2